# hsa-miR-3671

Organism: Homo sapiens
Source: miRTarBase
Content: experimentally tested microRNA to target interactions; genes are those of the organism named

Weak evidence from HITS-CLIP, PMID 19536157 (13):
COQ7 CRIPT FGF2 GEM KCNS2 MC2R PALS2 RAD52 SH3TC2 TASOR TRUB2 TSLIG3B ZPBP

Weak evidence from HITS-CLIP, PMID 21572407 (2):
EXOC2 PRRC2C

Weak evidence from HITS-CLIP, PMID 23313552 (5):
HACD2, HMGN1, KLF10, PDE3A, TNPO1

Weak evidence from HITS-CLIP, PMID 23824327 (46):
AAK1, ABCB5, ABHD10, ALKBH4, BRI3BP, C1orf56, CDK6, CERKL, CLIC5, COMMD2, CREB5, CYCS, DARS1, DNAAF9, FAAP24, FGF10, FGF19, FNDC5, FSHB, GTF2I, HYCC2, IFT38, KANSL1L, KLHDC10, KLHL28,
LRAT, MAP3K7, NINJ1, OR9Q1, PAFAH1B1, PALD1, PPARA, PRDM10, SACK1F, SLC6A6, SNAP29, SNTG1, SORBS2, SRCAP, TMLHE, TNFRSF9, UBE4B, WASF3, WDR59, WDR75, ZNF225

Weak evidence from HITS-CLIP, PMID 24906430 (1):
- NLRP11 (NLR family pyrin domain containing 11)

Weak evidence from HITS-CLIP, PMID 27418678 (2):
- CACNA1A (calcium voltage-gated channel subunit alpha1 A)
- ZNF431 (zinc finger protein 431)

Weak evidence from PAR-CLIP, HITS-CLIP, PMID 21572407 (1):
- CYP4V2 (cytochrome P450 family 4 subfamily V member 2)

Weak evidence from PAR-CLIP, PMID 20371350 (14):
- NRBF2 (nuclear receptor binding factor 2)
- USP15 (ubiquitin specific peptidase 15)
- NHS (NHS actin remodeling regulator)
- TRIM10 (tripartite motif containing 10)
- SLC29A1 (solute carrier family 29 member 1 (Augustine blood group))
- LBR (lamin B receptor)
- CREBZF (CREB/ATF bZIP transcription factor)
- TCERG1 (transcription elongation regulator 1)
- KLHL15 (kelch like family member 15)
- DEK (DEK proto-oncogene)
- ETS2 (ETS proto-oncogene 2, transcription factor)
- ELOA (elongin A)
- PEG10 (paternally expressed 10)
- E2F3 (E2F transcription factor 3)

Weak evidence from PAR-CLIP, PMID 21572407 (13):
- AKAP10 (A-kinase anchoring protein 10)
- BEND4 (BEN domain containing 4)
- CSE1L (chromosome segregation 1 like)
- CYP26B1 (cytochrome P450 family 26 subfamily B member 1)
- EIF5A (eukaryotic translation initiation factor 5A)
- EIF5AL1 (eukaryotic translation initiation factor 5A like 1)
- ENPP5 (ectonucleotide pyrophosphatase/phosphodiesterase family member 5)
- FOXP1 (forkhead box P1)
- ITM2A (integral membrane protein 2A)
- NDUFB5 (NADH:ubiquinone oxidoreductase subunit B5)
- NFATC2IP (nuclear factor of activated T cells 2 interacting protein)
- RNF41 (ring finger protein 41)
- ZNF146 (zinc finger protein 146)

Weak evidence from PAR-CLIP, PMID 22012620 (13):
AGAP9, BPTF, FBXO22, FRK, HEPHL1, MAD2L1, MRTFB, PLGRKT, PPP1CB, SAR1B, SOD2, TXNDC16, ZNF527

Weak evidence from PAR-CLIP, PMID 22100165 (3):
CCNT2, DRC9, TEX35

Weak evidence from PAR-CLIP, PMID 22291592 (7):
- SLC36A1 (solute carrier family 36 member 1)
- CLCN6 (Cl-/H+ antiporter 6)
- EIF3M (eukaryotic translation initiation factor 3 subunit M)
- GOLGA6L10 (golgin A6 family like 10)
- GOLGA6L4 (golgin A6 family like 4)
- APLP2 (amyloid beta precursor like protein 2)
- TDRP (testis development related protein)

Weak evidence from PAR-CLIP, PMID 23446348 (9):
- TOR1B (torsin family 1 member B)
- TMF1 (TATA element modulatory factor 1)
- NPM1 (nucleophosmin 1)
- TAFA1 (TAFA chemokine like family member 1)
- HOXB3 (homeobox B3)
- SLC38A1 (solute carrier family 38 member 1)
- SCD (stearoyl-CoA desaturase)
- YAF2 (YY1 associated factor 2)
- ZNF121 (zinc finger protein 121)

Weak evidence from PAR-CLIP, PMID 23592263 (12):
ANKRD46, ATXN7L3, ATXN7L3B, CCT2, CEP120, ESF1, PDIA6, PTEN, TDG, TNRC6A, VPS52, YRDC

Weak evidence from PAR-CLIP, PMID 24398324 (2):
TBK1 SFT2D2

Weak evidence from PAR-CLIP, PMID 26701625 (5):
ADCY9 BCL2L1 CSNK2A1 HSPA8 SMC1A

Weak evidence from PAR-CLIP, PMID 27292025 (7):
- ESCO1 (establishment of sister chromatid cohesion N-acetyltransferase 1)
- QSOX1 (quiescin sulfhydryl oxidase 1)
- IGSF8 (immunoglobulin superfamily member 8)
- LYSET (lysosomal enzyme trafficking factor)
- MAGEA12 (MAGE family member A12)
- RNF44 (ring finger protein 44)
- NUCLEOLIN (nucleolin multifunctional protein)
